Relations of Homo sapiens TGM7 in HumanCyc, through Pathway Commons
Pathway Commons derived these pairs by rule from the database's reactions. Any PMIDs belong to those reactions, and may not test the pair.

TGM7 catalyses a step that follows the step catalysed by ABHD14B [PMID 31478652]; PARK7 [PMID 25416785].
TGM7 catalyses a step that precedes the step catalysed by CPS1 [PMID 6249820, 7248316]; GLUL [PMID 8551033, 9359847]; GMPR; GMPR2; GNPDA1; GNPDA2.
TGM7 controls consumption of L-glutaminyl-peptide.
TGM7 controls production of ammonium.